Mannan-binding lectin serine protease 2 (gene MASP2, UniProt O00187, HMDBP07788, locus 1p36.3-p36.2); also called MASP-2, MBL-associated serine protease 2, Mannan-binding lectin serine protease 2 A chain, Mannan-binding lectin serine protease 2 B chain, Mannose-binding protein-associated serine protease 2

Organism: Homo sapiens
EC: 3.4.21.104
Location: Secreted
General function: Involved in calcium ion binding
Specific function: Serum protease that plays an important role in the activation of the complement system via mannose-binding lectin. After activation by auto-catalytic cleavage it cleaves C2 and C4, leading to their activation and to the formation of C3 convertase
Domains: EGF_CA (PF07645), Trypsin (PF00089), Sushi (PF00084), CUB; (PF00431)

Associated metabolites
Calcium

Gene Ontology
Function: ion binding; serine-type endopeptidase activity; endopeptidase activity; peptidase activity, acting on l-amino acid peptides; peptidase activity; cation binding; calcium ion binding; metal ion binding; binding; catalytic activity; hydrolase activity
Process: proteolysis; protein metabolic process; metabolic process; macromolecule metabolic process

References
PMID 14702039, PMID 16710414, PMID 11426320, PMID 9087411, PMID 10330290, PMID 10092804, PMID 8618346, PMID 10946292, PMID 15117939, PMID 15364579, PMID 16040602, PMID 12904520, PMID 16029433